DAPT
Type: chemical
Organism: Homo sapiens
Identifier: CHEBI:86193

Targets:
- DAPT (chemical) down-regulates APP by chemical inhibition. Other
- DAPT (chemical) down-regulates PSEN1 by chemical inhibition. PMID 16569643